Regulon: Rex regulon
Organism: Streptococcus thermophilus CNRZ1066
Source: RegPrecise 3
Regulator type: Transcription factor
Regulation mode: repressor
Size: 7 genes in 6 operons
Method: comparative genomics reconstruction; positions are relative to the first gene's start codon
Biological process: Energy metabolism
Effector: NADH
Regulator family: Rex
Regulator locus tag: str1463
Regulog: Rex - Streptococcaceae

Regulated operons:
- gap. Site: AAGTTAATCTTTTCACAA at -50 (score 4.7). Genes: gap (str1788): NAD-dependent glyceraldehyde-3-phosphate dehydrogenase (EC 1.2.1.12).
- rex-guaA. Site: TTGTTGCAATCTTCACAA at -39 (score 4.6). Genes: rex (str1463): Redox-sensitive transcriptional regulator Rex, Rex family; guaA (str1464): Glutamine amidotransferase.
- fba. Site: TTGTGATAAAATAAACAT at -60 (score 4.9). Genes: fba (str1899): Fructose-bisphosphate aldolase class II (EC 4.1.2.13).
- tpi. Site: TTGTGATAAAATAAACGA at -46 (score 4.7). Genes: tpi (str0488): Triosephosphate isomerase (EC 5.3.1.1).
- adhE. Site: TTGTGAAGTTTTTAACAA at -37 (score 5.3). Genes: adhE (str1884): Alcohol dehydrogenase (EC 1.1.1.1), Fe-dependent; Acetaldehyde dehydrogenase (EC 1.2.1.10).
- noxE. Site: TTGTTCAAAAAGTAACAA at -91 (score 4.6). Genes: noxE (str1281): NADH oxidase (EC 1.6.99.3).
